Regulon: MalR2 regulon
Species: Thermoanaerobacter tengcongensis MB4
Database: RegPrecise 3
Biological process: Maltose utilization; Maltodextrin utilization
Effector: Maltose
Regulator family: LacI
Regulator locus tag: TTE2576
Regulog: MalR2 - Thermoanaerobacterales
Regulator type: Transcription factor
Regulation mode: repressor
Size: 6 genes in 3 operons
Method: comparative genomics reconstruction; positions are relative to the first gene's start codon

Regulated operons:
- TTE1813. Site: TATAACAAACGTTTGCACAA at -40 (score 5.2). Genes: TTE1813: Glucoamylase (EC 3.2.1.3).
- amyA-malE-malF-malG. Sites: ATGAGCAAAAGCTTGCAGAG at -229 (score 5); TAGCGCAAGCGATTGCAATA at -107 (score 5.5). Genes: amyA (TTE1832): Cyclomaltodextrin glucanotransferase (EC 2.4.1.19); Maltogenic alpha-amylase (EC 3.2.1.133); malE (TTE1831): Maltose/maltodextrin ABC transporter, substrate binding protein; malF (TTE1830): Maltose/maltodextrin ABC transporter, permease protein 1; malG (TTE1829): Maltose/maltodextrin ABC transporter, permease protein 2.
- glgP2. Site: TTGTGCAAACACTTGCATAA at -76 (score 6.2). Genes: glgP2 (TTE1805): Glycogen phosphorylase (EC 2.4.1.1).
